Category: Galectins
Organism: Homo sapiens
Source: HGNC, mainclass

Members (14):
CLC, LGALS1, LGALS12, LGALS13, LGALS14, LGALS16, LGALS2, LGALS3, LGALS4, LGALS7B, LGALS8, LGALS9, LGALS9B, LGALS9C